Curated chemical-gene interactions, Comparative Toxicogenomics Database
Organism: Chlorocebus aethiops

Effects on cell and tissue processes:
- [Cyclosporine results in decreased glycosphingolipid biosynthetic process] which results in decreased abundance of the compound, in Vero Cells (PMID 14662772)
- [Ketoconazole results in decreased glycosphingolipid biosynthetic process] which results in decreased abundance of the compound, in Vero Cells (PMID 14662772)

Compound: Lactosylceramides (MeSH D007790)
